Vitamins & Cofactor Biosynthesis in Methanosarcina barkeri str. Fusaro
Subsystem of iAF692, a genome-scale metabolic model of Methanosarcina barkeri str. Fusaro. It holds 102 reactions and 81 genes.

reaction | equation | compartment | EC | gene rule | PMID
2-phospho-L-lactate synthase | GTP + L-Lactate => 2-phospho-L-lactate + GDP + H+ | cytosol | - | - | -
LPPG synthetase | 2-phospho-L-lactate + GTP + H+ => Lactyl-(2)-diphospho-(5')-guanosine + Diphosphate | cytosol | 2.7.7.68 | Mbar_A3457 | -
LPPG:Fo 2-phospho-L-lactate transferase | 7,8-didemethyl-8-hydroxy-5-deazariboflavin + Lactyl-(2)-diphospho-(5')-guanosine => Coenzyme ferredoxin 420-0 + GMP + H+ | cytosol | 2.7.8.28 | Mbar_A1631 | -
GF4GL 0 | Coenzyme ferredoxin 420-0 + L-Glutamate + GTP => Coenzyme ferredoxin 420-1 + GDP + H+ + Phosphate | cytosol | 6.3.2.31 | Mbar_A0855 or Mbar_A2311 | -
GF4GL 1 | Coenzyme ferredoxin 420-1 + L-Glutamate + GTP => Coenzyme ferredoxin 420-2 (oxidized) + GDP + H+ + Phosphate | cytosol | 6.3.2.34 | Mbar_A0855 or Mbar_A2311 | -
CF3Sa | ATP + Coenzyme ferredoxin 420-2 (oxidized) => Coenzyme F390 (adenosine) + Diphosphate | cytosol | 2.7.7. | Mbar_A0211 or Mbar_A0508 or Mbar_A2872 | -
CF3Ha | Coenzyme F390 (adenosine) + H2O => AMP + Coenzyme ferredoxin 420-2 (oxidized) + H+ | cytosol | - | - | -
CF3Sg | Coenzyme ferredoxin 420-2 (oxidized) + GTP => Coenzyme F390 (guanosine) + Diphosphate | cytosol | 2.7.7. | Mbar_A0211 or Mbar_A0508 or Mbar_A2872 | -
CF3Hg | Coenzyme F390 (guanosine) + H2O => Coenzyme ferredoxin 420-2 (oxidized) + GMP + H+ | cytosol | - | - | -
GF4GL 2 | Coenzyme ferredoxin 420-2 (oxidized) + L-Glutamate + GTP => Coenzyme ferredoxin 420-3 + GDP + H+ + Phosphate | cytosol | - | Mbar_A0855 or Mbar_A2311 | -
GF4GL 3 | Coenzyme ferredoxin 420-3 + L-Glutamate + GTP => Coenzyme ferredoxin 420-4 + GDP + H+ + Phosphate | cytosol | - | Mbar_A0855 or Mbar_A2311 | -
GF4GL 4 | Coenzyme ferredoxin 420-4 + L-Glutamate + GTP => Coenzyme ferredoxin 420-5 + GDP + H+ + Phosphate | cytosol | - | Mbar_A0855 or Mbar_A2311 | -
GF4GL 5 | Coenzyme ferredoxin 420-5 + L-Glutamate + GTP => Coenzyme ferredoxin 420-6 + GDP + H+ + Phosphate | cytosol | - | Mbar_A0855 or Mbar_A2311 | -
GF4GL 6 | Coenzyme ferredoxin 420-6 + L-Glutamate + GTP => Coenzyme ferredoxin 420-7 + GDP + H+ + Phosphate | cytosol | - | Mbar_A0855 or Mbar_A2311 | -
IPDDI3x | Coenzyme ferredoxin 420-2 (oxidized) + H+ + Isopentenyl diphosphate + Nicotinamide adenine dinucleotide - reduced => Dimethylallyl diphosphate + Coenzyme ferredoxin 420-2 (reduced) + Nicotinamide adenine dinucleotide | cytosol | - | Mbar_A1419 | -
IPDDI3y | Coenzyme ferredoxin 420-2 (oxidized) + H+ + Isopentenyl diphosphate + Nicotinamide adenine dinucleotide phosphate - reduced => Dimethylallyl diphosphate + Coenzyme ferredoxin 420-2 (reduced) + Nicotinamide adenine dinucleotide phosphate | cytosol | - | Mbar_A1419 | -
Acid phosphatase (FMN) | FMN + H2O => Phosphate + Riboflavin | cytosol | 3.1.3.102, 3.1.3.2 | Mbar_A1192 | -
5HBZIDS | Riboflavin => 5-hydroxybenzimidazole + Unknown riboflavin degradation product | cytosol | - | - | -
NN5HBPRT | 5-hydroxybenzimidazole + Nicotinate D-ribonucleotide => N1-(5-Phospho-alpha-D-ribosyl)-5-hydroxybenzimidazole + H+ + Nicotinate | cytosol | - | Mbar_A0178 | -
RZ5PP2 | N1-(5-Phospho-alpha-D-ribosyl)-5-hydroxybenzimidazole + H2O => Phosphate + N1-(alpha-D-ribosyl)-5-hydroxybenzimidazole | cytosol | - | Mbar_A3455 | -
ADOCBLS2 | Adenosine-GDP-cobinamide + N1-(alpha-D-ribosyl)-5-hydroxybenzimidazole => Adenosylcobalamin-HBI + GMP + H+ | cytosol | - | Mbar_A3456 | -
NAPRTase (rev) | H+ + Nicotinate + 5-Phospho-alpha-D-ribose 1-diphosphate <=> Nicotinate D-ribonucleotide + Diphosphate | cytosol | 2.4.2.11 | Mbar_A3022 | -
Nicotinate-nucleotide adenylyltransferase | ATP + H+ + Nicotinate D-ribonucleotide => Deamino-NAD+ + Diphosphate | cytosol | 2.7.7.18, 2.7.7.1 | Mbar_A0256 | -
CBLAT2 | ATP + Cob(I)alamin-HBI + H+ => Adenosylcobalamin-HBI + Inorganic triphosphate | cytosol | - | Mbar_A1365 | -
Cobinamide adenyltransferase | ATP + Cobinamide + H+ <=> Adenosyl cobinamide + Inorganic triphosphate | cytosol | 2.5.1.17 | Mbar_A1365 | -
MNXR85327 | Adenosyl cobinamide + H2O => Adenosyl-cobyric acid + 1-Aminopropan-2-ol | cytosol | 3.5.1.90 | Mbar_A3636 | -
Adenosylcobinamide-phosphate synthase | Adenosyl-cobyric acid + D-1-Aminopropan-2-ol O-phosphate + ATP => Adenosyl cobinamide phosphate + ADP + H+ + Phosphate | cytosol | 6.3.1.10 | Mbar_A3454 | -
Adenosyl cobinamide phosphate guanyltransferase | Adenosyl cobinamide phosphate + GTP + H+ => Adenosine-GDP-cobinamide + Diphosphate | cytosol | 2.7.7.62 | Mbar_A3457 | -
APPLP | 1-Aminopropan-2-ol + ATP => ADP + D-1-Aminopropan-2-ol O-phosphate + H+ | cytosol | - | Mbar_A3455 | -
CBLD | Cob(I)alamin => Cobinamide + Unknown degradation product of cbl1 for adocbl-HBI synthesis | cytosol | - | - | -
(S)-alpha-hydroxyglutarate dehydrogenase | (S)-2-Hydroxyglutarate + Nicotinamide adenine dinucleotide <=> 2-Oxoglutarate + H+ + Nicotinamide adenine dinucleotide - reduced | cytosol | 1.1.1.272, 1.1.1.399 | Mbar_A0309 | -
4 amino 5 hydroxymethyl 2 methylpyrimidine synthetase | 5-amino-1-(5-phospho-D-ribosyl)imidazole + 2 H+ => 4-Amino-5-hydroxymethyl-2-methylpyrimidine + Glycolaldehyde + Phosphate | cytosol | - | Mbar_A2129 or Mbar_A0597 | -
Hydroxymethylpyrimidine kinase (ATP) | 4-Amino-5-hydroxymethyl-2-methylpyrimidine + ATP => 4-Amino-2-methyl-5-phosphomethylpyrimidine + ADP + H+ | cytosol | 2.7.1.49 | Mbar_A3501 | -
Phosphomethylpyrimidine kinase | 4-Amino-2-methyl-5-phosphomethylpyrimidine + ATP => 2-Methyl-4-amino-5-hydroxymethylpyrimidine diphosphate + ADP | cytosol | 2.7.4.7 | Mbar_A3501 | -
Thiamine-phosphate diphosphorylase | 2-Methyl-4-amino-5-hydroxymethylpyrimidine diphosphate + 4-Methyl-5-(2-phosphoethyl)-thiazole + H+ => Diphosphate + Thiamin monophosphate | cytosol | 2.5.1.3 | Mbar_A3318 | -
Thiamine kinase | ATP + Thiamin <=> ADP + H+ + Thiamin monophosphate | cytosol | 2.7.1.89 | - | -
Thiamine-phosphate kinase | ATP + Thiamin monophosphate <=> ADP + Thiamine diphosphate | cytosol | 2.7.4.16 | Mbar_A1035 or Mbar_A0131 | -
Alkaline phosphatase  Dihydroneopterin | 2-Amino-4-hydroxy-6-(erythro-1,2,3-trihydroxypropyl)dihydropteridine triphosphate + 3 H2O => Dihydroneopterin + 2 H+ + 3 Phosphate | cytosol | 3.1.3.1 | Mbar_A1231 | -
Alkaline phosphatase | Dihydroxyacetone phosphate + H2O => Dihydroxyacetone + Phosphate | cytosol | 3.1.3.2, 3.1.3.1 | Mbar_A1231 | -
3,4-Dihydroxy-2-butanone-4-phosphate synthase | D-Ribulose 5-phosphate => 3,4-dihydroxy-2-butanone 4-phosphate + Formate + H+ | cytosol | 4.1.99.12 | Mbar_A1524 | -
Riboflavin synthase | 4-(1-D-Ribitylamino)-5-aminouracil + 3,4-dihydroxy-2-butanone 4-phosphate => 6,7-Dimethyl-8-(1-D-ribityl)lumazine + 2 H2O + Phosphate | cytosol | 2.5.1.9, 2.5.1.78 | Mbar_A2082 and Mbar_A2081 | -
Riboflavin synthase | 2 6,7-Dimethyl-8-(1-D-ribityl)lumazine => 4-(1-D-Ribitylamino)-5-aminouracil + Riboflavin | cytosol | 2.5.1.9 | Mbar_A2082 and Mbar_A2081 | -
DMHDRFS | 3-(4-Hydroxyphenyl)pyruvate + 4-(1-D-Ribitylamino)-5-aminouracil + H2O + 2 Nicotinamide adenine dinucleotide phosphate => 7,8-didemethyl-8-hydroxy-5-deazariboflavin + 2 H+ + 2 Nicotinamide adenine dinucleotide phosphate - reduced + Ammonium + Oxalate | cytosol | - | Mbar_A3415 and (Mbar_A3416 or Mbar_A3417) | -
Dihydropteroate synthase | 4-Aminobenzoate + 6-hydroxymethyl-dihydropterin pyrophosphate => Dihydropteroate + Diphosphate | cytosol | 2.5.1.15 | Mbar_A2459 or Mbar_A2314 | -
Dihydrofolate synthase | ATP + Dihydropteroate + L-Glutamate => ADP + 7,8-Dihydrofolate + H+ + Phosphate | cytosol | 6.3.2.12, 6.3.2.17 | Mbar_A0890 or Mbar_A2087 | -
Dihydrofolate reductase | 7,8-Dihydrofolate + H+ + Nicotinamide adenine dinucleotide phosphate - reduced <=> Nicotinamide adenine dinucleotide phosphate + 5,6,7,8-Tetrahydrofolate | cytosol | 1.5.1.3 | - | -
Cobaltochelatase | ATP + Co2+ + H2O + Hydrogenobyrinate a,c diamide => ADP + Cob(II)yrinate a,c diamide + 2 H+ + Phosphate | cytosol | 6.6.1.2 | Mbar_A3731 or Mbar_A1795 or Mbar_A0797 or Mbar_A1771 | -
Cob(II)yrinic acid a,c-diamide reductase | 2 Cob(II)yrinate a,c diamide + Nicotinamide adenine dinucleotide - reduced => 2 Cob(I)yrinate a,c diamide + H+ + Nicotinamide adenine dinucleotide | cytosol | - | - | -
Cob(I)yrinic acid a,c-diamide adenosyltransferase | ATP + Cob(I)yrinate a,c diamide + H+ => Adenosyl cobyrinate diamide + Inorganic triphosphate | cytosol | 2.5.1.17 | Mbar_A1365 | -
Adenosylcobyric acid synthase (glutamine-hydrolysing) | Adenosyl cobyrinate diamide + 4 ATP + 4 L-Glutamine + 4 H2O => Adenosyl-cobyric acid + 4 ADP + 4 L-Glutamate + 4 H+ + 4 Phosphate | cytosol | 6.3.5.10 | Mbar_A3191 | -
Folate reductase | Folate + Nicotinamide adenine dinucleotide phosphate - reduced => 7,8-Dihydrofolate + Nicotinamide adenine dinucleotide phosphate | cytosol | 1.5.1.3 | - | -
Hydroxyethylthiazole kinase | 4-Methyl-5-(2-hydroxyethyl)-thiazole + ATP => 4-Methyl-5-(2-phosphoethyl)-thiazole + ADP + H+ | cytosol | 2.7.1.50 | Mbar_A3319 | -
Glutamyl-tRNA reductase | L-Glutamyl-tRNA(Glu) + H+ + Nicotinamide adenine dinucleotide phosphate - reduced => L-Glutamate 1-semialdehyde + Nicotinamide adenine dinucleotide phosphate + TRNA (Glu) | cytosol | 1.2.1.70 | Mbar_A1462 | -
Glutamate-1-semialdehyde aminotransferase | L-Glutamate 1-semialdehyde => 5-Amino-4-oxopentanoate | cytosol | 5.4.3.8 | Mbar_A1464 | -
Porphobilinogen synthase | 2 5-Amino-4-oxopentanoate => 2 H2O + H+ + Porphobilinogen | cytosol | 4.2.1.24 | Mbar_A1463 | -
Hydroxymethylbilane synthase | H2O + 4 Porphobilinogen => Hydroxymethylbilane + 4 Ammonium | cytosol | 2.5.1.61, 4.3.1.8 | Mbar_A1465 | -
Uroporphyrinogen-III synthase | Hydroxymethylbilane => H2O + Uroporphyrinogen III | cytosol | 4.2.1.75 | Mbar_A1792 | -
Uroporphyrinogen methyltransferase | 2 S-Adenosyl-L-methionine + Uroporphyrinogen III => 2 S-Adenosyl-L-homocysteine + Dihydrosirohydrochlorin + H+ | cytosol | 2.1.1.107 | Mbar_A1461 and Mbar_A1791 | -
F430S1 | 2 ATP + Dihydrosirohydrochlorin + 2 L-Glutamine + 2 H2O + Nickel => 2 ADP + Coenzyme F390 precursor 1 + 2 L-Glutamate + 5 H+ + 2 Phosphate | cytosol | - | - | -
F430S2 | Coenzyme F390 precursor 1 + 2 H+ + Nicotinamide adenine dinucleotide - reduced => Coenzyme F430 precursor 2 + Nicotinamide adenine dinucleotide | cytosol | - | - | -
F430S3 | Coenzyme F430 precursor 2 + H+ + Nicotinamide adenine dinucleotide - reduced => Coenzyme f430 precursor 3 + Nicotinamide adenine dinucleotide | cytosol | - | - | -
F430S4 | Coenzyme f430 precursor 3 => 15,17-seco-F430-17-acid | cytosol | - | - | -
F430S5 | H+ + 15,17-seco-F430-17-acid => Coenzyme F430 + H2O | cytosol | - | - | -
Sirohydrochlorin cobaltochelatase | Co2+ + Dihydrosirohydrochlorin => Cobalt-precorrin-2 + 3 H+ | cytosol | 4.99.1.3 | Mbar_A0344 or Mbar_A2400 | -
Precorrin-2 C20-methyltransferase | S-Adenosyl-L-methionine + Cobalt-precorrin-2 => S-Adenosyl-L-homocysteine + Cobalt-precorrin 3 + H+ | cytosol | 2.1.1.151 | Mbar_A0626 | -
Precorrin-3B C17-methyltransferase | S-Adenosyl-L-methionine + Cobalt-precorrin 3 => S-Adenosyl-L-homocysteine + Cobalt-precorrin 4 | cytosol | 2.1.1.131 | (Mbar_A0628 and MBd4270) and Mbar_A0629 | -
Precorrin-4 C11-methyltransferase | S-Adenosyl-L-methionine + Cobalt-precorrin 4 => S-Adenosyl-L-homocysteine + Cobalt-precorrin 5 + H+ | cytosol | 2.1.1.133 | Mbar_A0627 | -
Precorrin-5 C1-methyltransferase | S-Adenosyl-L-methionine + Cobalt-precorrin 5 + H2O => Acetaldehyde + S-Adenosyl-L-homocysteine + Cobalt-precorrin 6 + H+ | cytosol | 2.1.1.- | Mbar_A1493 | -
Precorrin-6A reductase | Cobalt-precorrin 6 + H+ + Nicotinamide adenine dinucleotide phosphate - reduced => Cobalt-dihydro-precorrin 6 + Nicotinamide adenine dinucleotide phosphate | cytosol | 1.3.1.54 | - | -
Precorrin-6Y C5,15-methyltransferase (decarboxylating) | 2 S-Adenosyl-L-methionine + Cobalt-dihydro-precorrin 6 => 2 S-Adenosyl-L-homocysteine + CO2 + Cobalt-precorrin 8 + H+ | cytosol | 2.1.1.132 | Mbar_A0625 and Mbar_A1492 | -
Precorrin-8X methylmutase | Cobalt-precorrin 8 <=> Cobyrinate | cytosol | 5.4.99.60 | Mbar_A0630 | -
Cob(II)yrinate a,c-diamide synthase (glutamine-hydrolysing) | 2 ATP + Cobyrinate + 2 L-Glutamine + H2O => 2 ADP + Cob(II)yrinate a,c diamide + 2 L-Glutamate + H+ + Diphosphate | cytosol | - | (Mbar_A1187 or Mbar_A2158) or Mbar_A0348 | -
Sirohydrochlorin dehydrogenase (NAD) | Dihydrosirohydrochlorin + Nicotinamide adenine dinucleotide => H+ + Nicotinamide adenine dinucleotide - reduced + Sirohydrochlorin | cytosol | 1.3.1.76 | Mbar_A1461 and Mbar_A1791 | -
Sirohydrochlorin ferrochelatase | Fe2+ + Sirohydrochlorin => 3 H+ + Siroheme | cytosol | 4.99.1.4 | Mbar_A1461 and Mbar_A1791 | -
Mg-protoporphyrin IX magnesium-lyase | ATP + H2O + Magnesium + Protoporphyrin <=> ADP + 3 H+ + Magnesium protoporphyrin + Phosphate | cytosol | 6.6.1.1 | Mbar_A2144 or Mbar_A1776 | -
Methylenetetrahydrofolate dehydrogenase  NAD | 5,10-Methylenetetrahydrofolate + Nicotinamide adenine dinucleotide => 5,10-Methenyltetrahydrofolate + Nicotinamide adenine dinucleotide - reduced | cytosol | 1.5.1.15 | Mbar_A2315 | -
Methenyltetrahydrofolate cyclohydrolase | H2O + 5,10-Methenyltetrahydrofolate <=> 10-Formyltetrahydrofolate + H+ | cytosol | 3.5.4.9, 1.5.1.15 | Mbar_A2315 | -
L-lactate dehydrogenase | L-Lactate + Nicotinamide adenine dinucleotide <=> H+ + Nicotinamide adenine dinucleotide - reduced + Pyruvate | cytosol | 1.1.1.27 | - | -
5 10 methylenetetrahydrofolatereductase  NADPH | 2 H+ + 5,10-Methylenetetrahydrofolate + Nicotinamide adenine dinucleotide phosphate - reduced => 5-Methyltetrahydrofolate + Nicotinamide adenine dinucleotide phosphate | cytosol | 1.5.1.20 | Mbar_A2312 | -
NAD kinase | ATP + Nicotinamide adenine dinucleotide => ADP + H+ + Nicotinamide adenine dinucleotide phosphate | cytosol | 2.7.1.23 | Mbar_A2191 | -
Nicotinamide-nucleotide adenylyltransferase | ATP + H+ + NMN => Nicotinamide adenine dinucleotide + Diphosphate | cytosol | 2.7.7.18, 2.7.7.1 | Mbar_A0256 | -
6-pyruvoyltetrahydropterin synthase | 2-Amino-4-hydroxy-6-(erythro-1,2,3-trihydroxypropyl)dihydropteridine triphosphate => 6-Pyruvoyl-5,6,7,8-tetrahydropterin + Inorganic triphosphate | cytosol | 4.2.3.12 | Mbar_A2626 or Mbar_A0134 | -
Quinolinate synthase | Dihydroxyacetone phosphate + Iminoaspartate => 2 H2O + Phosphate + Quinolinate | cytosol | 2.5.1.72 | MBd0933 or Mbar_A1865 | -
Nicotinate-nucleotide diphosphorylase (carboxylating) | 2 H+ + 5-Phospho-alpha-D-ribose 1-diphosphate + Quinolinate => CO2 + Nicotinate D-ribonucleotide + Diphosphate | cytosol | 2.4.2.19 | Mbar_A1304 or Mbar_A1867 | -
L threonine kinase | ATP + L-Threonine => ADP + H+ + L-Threonine O-3-phosphate | cytosol | 2.7.1.177 | - | -
L threonine phosphate decarboxylase | H+ + L-Threonine O-3-phosphate => D-1-Aminopropan-2-ol O-phosphate + CO2 | cytosol | 4.1.1.81 | Mbar_A3453 | -
Thiazole phosphate synthesis | ATP + L-Cysteine + 1-deoxy-D-xylulose 5-phosphate + L-Tyrosine => 4-Hydroxy-benzyl alcohol + 4-Methyl-5-(2-phosphoethyl)-thiazole + L-Alanine + AMP + CO2 + H2O + H+ + Diphosphate | cytosol | - | Mbar_A1238 and Mbar_A0010 | -
8-amino-7-oxononanoate synthase | L-Alanine + H+ + Pimeloyl-CoA <=> 8-Amino-7-oxononanoate + CO2 + Coenzyme A | cytosol | 2.3.1.47 | - | -
Adenosylmethionine-8-amino-7-oxononanoate transaminase | 8-Amino-7-oxononanoate + S-Adenosyl-L-methionine <=> S-Adenosyl-4-methylthio-2-oxobutanoate + 7,8-Diaminononanoate | cytosol | 2.6.1.62 | - | -
Dethiobiotin synthase | ATP + CO2 + 7,8-Diaminononanoate <=> ADP + Dethiobiotin + 3 H+ + Phosphate | cytosol | 6.3.3.3 | - | -
Biotin synthase | Dethiobiotin + 2 Sulfur <=> Biotin + Hydrogen sulfide | cytosol | 2.8.1.6 | Mbar_A0838 | -
Biotin acetyl CoA carboxylase ligase | ATP + Biotin + H+ => Biotinyl 5 AMP + Diphosphate | cytosol | 6.3.4.10, 6.2.1.11, 6.3.4.15, 6.3.4.11, 6.3.4.9 | Mbar_A1588 | -
TAPTPP | H2O + Triaminopyrimidine triphosphate => 2 5 Diamino 6 hydroxy 4 5 phosphoribosylamino pyrimidine + H+ + Diphosphate | cytosol | - | - | -
DROPPRx | 2 5 Diamino 6 hydroxy 4 5 phosphoribosylamino pyrimidine + H+ + Nicotinamide adenine dinucleotide - reduced => 2 5 diamino 6 ribitylamino 4 3H pyrimidinone 5 phosphate + Nicotinamide adenine dinucleotide | cytosol | - | Mbar_A0752 and Mbar_A0489 | -
2 5 diamino 6 ribitylamino 4 3H  pyrimidinone 5  phosphate deaminase | 2 5 diamino 6 ribitylamino 4 3H pyrimidinone 5 phosphate + H2O + H+ => 5-Amino-6-(5'-phosphoribitylamino)uracil + Ammonium | cytosol | - | Mbar_A0752 and Mbar_A0489 | -
Pyrimidine phosphatase | 5-Amino-6-(5'-phosphoribitylamino)uracil + H2O => 4-(1-D-Ribitylamino)-5-aminouracil + Phosphate | cytosol | 3.1.3.104, 3.1.3.- | - | -
2 5 diamino 6 ribosylamino 4 3H  pyrimidinone 5  phosphate reductase  nadph | 2 5 Diamino 6 hydroxy 4 5 phosphoribosylamino pyrimidine + H+ + Nicotinamide adenine dinucleotide phosphate - reduced => 2 5 diamino 6 ribitylamino 4 3H pyrimidinone 5 phosphate + Nicotinamide adenine dinucleotide phosphate | cytosol | - | Mbar_A0752 and Mbar_A0489 | -
MDHy | L-Malate + Nicotinamide adenine dinucleotide phosphate <=> H+ + Nicotinamide adenine dinucleotide phosphate - reduced + Oxaloacetate | cytosol | 1.1.1.82, 1.1.1.299 | Mbar_A1748 | -
MDHi2 | H+ + Nicotinamide adenine dinucleotide - reduced + Oxaloacetate => L-Malate + Nicotinamide adenine dinucleotide | cytosol | 1.1.1.37, 1.1.1.299 | Mbar_A1748 | -
L-sulfolactate dehydrogenase (NAD+) | Nicotinamide adenine dinucleotide + Sl L c <=> 3-Sulfopyruvate + H+ + Nicotinamide adenine dinucleotide - reduced | cytosol | 1.1.1.310 | Mbar_A0309 | -
SLDxi2 | 3-Sulfopyruvate + H+ + Nicotinamide adenine dinucleotide - reduced => Nicotinamide adenine dinucleotide + Sl L c | cytosol | 1.1.1.310 | Mbar_A1748 | -
SLDy | Nicotinamide adenine dinucleotide phosphate + Sl L c <=> 3-Sulfopyruvate + H+ + Nicotinamide adenine dinucleotide phosphate - reduced | cytosol | 1.1.1.272 | Mbar_A1748 | -

Genes: Mbar_A1588, Mbar_A0838, Mbar_A3457, Mbar_A3454, Mbar_A3191, Mbar_A1365, Mbar_A1192, Mbar_A3636, Mbar_A3456, Mbar_A0626, Mbar_A0628, MBd4270, Mbar_A0629, Mbar_A0627, Mbar_A0309, Mbar_A2129, Mbar_A0597, Mbar_A1493, Mbar_A0625, Mbar_A1492, Mbar_A0630, Mbar_A1231, Mbar_A1187, Mbar_A2158, Mbar_A0348, Mbar_A1524, Mbar_A0211, Mbar_A0508, Mbar_A2872, Mbar_A3455, Mbar_A0890, Mbar_A2087, Mbar_A3415, Mbar_A3416, Mbar_A3417, Mbar_A2459, Mbar_A2314, Mbar_A0752, Mbar_A0489, Mbar_A3731, Mbar_A1795, Mbar_A0797, Mbar_A1771, Mbar_A0855, Mbar_A2311, Mbar_A1464, Mbar_A3319, Mbar_A1462, Mbar_A1465, Mbar_A3501, Mbar_A1748, Mbar_A1419, Mbar_A2144, Mbar_A1776, Mbar_A2315, Mbar_A2312, Mbar_A1631, Mbar_A2191, Mbar_A3022, Mbar_A0256, Mbar_A0178, Mbar_A1304, Mbar_A1867, Mbar_A2626, Mbar_A0134, MBd0933, Mbar_A1865, Mbar_A2082, Mbar_A2081, Mbar_A3453, Mbar_A0344, Mbar_A2400, Mbar_A1461, Mbar_A1791, Mbar_A1238, Mbar_A0010, Mbar_A1463, Mbar_A1035, Mbar_A0131, Mbar_A3318, Mbar_A1792